gfi1b (ZFIN:ZDB-GENE-091118-129)
Organism: Danio rerio
Type: Gene Ontology causal activity model

Annotated activities:
- gfi1b acts causally upstream of or within myeloid cell differentiation [mutant phenotype: PMID 23122293]
- gfi1b acts causally upstream of or within erythrocyte differentiation [mutant phenotype: PMID 22960038]
- gfi1b acts causally upstream of or within definitive hemopoiesis [mutant phenotype: PMID 22960038]